Organism: Homo sapiens

Regulation collected from pathway and interaction resources:
- RAC1 (Ras-related C3 botulinum toxin substrate 1) activates [this gene product] [ACSN, BioGRID, HINT, HPRD; PMID 14701795, 7957046, 32203420]
- Signalling regulators without a cited paper, each activates [this gene product]: NTF3, NTRK3 [Wang]
- hsa-miR-140-3p targets the mRNA of [this gene product] [miRTarBase; PMID 31732956]

Intercellular roles and location: ecm, intracellular, plasma membrane

Target: MCF2L
Identifier: O15068
Protein name: Guanine nucleotide exchange factor DBS